MNXR158617: Acetyl Coenzyme A C-Acyltransferase

Reaction: 3-oxodocosanoyl-CoA + CoA = eicosanoyl-CoA + acetyl-CoA
Mass and charge balanced.
Compounds:
- 3-oxodocosanoyl-CoA (MNXM1103369; chebi:71451), C43H72N7O18P3S, charge -4, SMILES CCCCCCCCCCCCCCCCCCCC(=O)CC(=O)SCCNC(=O)CCNC(=O)[C@H](O)C(C)(C)COP(=O)([O-])OP(=O)([O-])OC[C@H]1O[C@@H](N2C=NC3=C2N=CN=C3N)[C@H](O)[C@@H]1OP(=O)([O-])[O-]
- CoA (MNXM727276; chebi:57287), C21H32N7O16P3S, charge -4, SMILES CC(C)(COP(=O)([O-])OP(=O)([O-])OC[C@H]1O[C@@H](N2C=NC3=C2N=CN=C3N)[C@H](O)[C@@H]1OP(=O)([O-])[O-])[C@@H](O)C(=O)NCCC(=O)NCCS
- eicosanoyl-CoA (MNXM1103962; chebi:57380), C41H70N7O17P3S, charge -4, SMILES CCCCCCCCCCCCCCCCCCCC(=O)SCCNC(=O)CCNC(=O)[C@H](O)C(C)(C)COP(=O)([O-])OP(=O)([O-])OC[C@H]1O[C@@H](N2C=NC3=C2N=CN=C3N)[C@H](O)[C@@H]1OP(=O)([O-])[O-]
- acetyl-CoA (MNXM1104266; chebi:57288), C23H34N7O17P3S, charge -4, SMILES CC(=O)SCCNC(=O)CCNC(=O)[C@H](O)C(C)(C)COP(=O)([O-])OP(=O)([O-])OC[C@H]1O[C@@H](N2C=NC3=C2N=CN=C3N)[C@H](O)[C@@H]1OP(=O)([O-])[O-]

The same reaction in each source database:
- BiGG HMR_3069 (Acetyl Coenzyme A C-Acyltransferase): Acetyl-CoA + Arachidyl coenzyme A = Coenzyme A + 3-oxodocosanoyl-CoA(4-)
- BiGG HMR_3110 (Acetyl Coenzyme A C-Acyltransferase): Acetyl-CoA + Arachidyl coenzyme A = Coenzyme A + 3-oxodocosanoyl-CoA(4-)
- Rhea 78583: eicosanoyl-CoA + acetyl-CoA = 3-oxodocosanoyl-CoA + CoA
- VMH HMR_3069: Coenzyme A + 3-oxodocosanoyl-CoA => Acetyl-CoA + arachidyl coenzyme A
- VMH HMR_3110: Coenzyme A + 3-oxodocosanoyl-CoA => Acetyl-CoA + arachidyl coenzyme A
